MNXR140634: reaction in the MetaNetX namespace

Reaction: holothin + H2O2 = dithioholothin + O2
Mass and charge balanced.
EC numbers: 1.8.3.M1

The same reaction in each source database:
- MetaCyc RXN-16869: dithioholothin + dioxygen => holothin + hydrogen peroxide
- ModelSEED rxn47920: O2 + H+ + dithioholothin = H2O2 + 6-amino-4H-[1,2]dithiolo[4,3-b]pyrrol-5-one
